MOSPD2: innate immunity interactions
Curated in InnateDB. Organism: Homo sapiens.

ZACN interacts with MOSPD2 (physical association). anti bait coimmunoprecipitation, epithelial cell, embryonic kidney cell line, PMID 26186194